MNXR148639: 2'-deoxyribonucleoside diphosphate:oxidized-thioredoxin 2'-oxidoreductase

Reaction: Thioredoxin disulfide (MNXM729077) + a 2'-deoxyribonucleoside 5'-diphosphate (MNXM732586) + H2O (WATER) = Ribonucleoside diphosphate (MNXM735703) + Thioredoxin (MNXM741334)
Not balanced or not checked.
EC numbers: 1.17.4.1 (ribonucleoside-diphosphate reductase)

The same reaction in each source database:
- KEGG R04294 (2'-deoxyribonucleoside diphosphate:oxidized-thioredoxin 2'-oxidoreductase): 2'-Deoxyribonucleoside diphosphate + Thioredoxin disulfide + H2O <=> Ribonucleoside diphosphate + Thioredoxin
